Pathway figure: Models of actin cytoskeleton manipulation by enteroaggregative E
Paper: Actin Cytoskeleton Manipulation by Effector Proteins Secreted by Diarrheagenic Escherichia coli Pathotypes. Fernando Navarro-Garcia, et al. Biomed Res Int. 2013;2013:374395. PMC3591105, F3

Caption: Models of actin cytoskeleton manipulation by enteroaggregative E. coli (EAEC) and diffusely adherent E. coli (DAEC). EAEC secrete to the serine protease autotransporte of Enterobacteriaceae known as Plasmid-encoded toxin (Pet). Pet enters the eukaryotic cell and that trafficking through the vesicular system is required for the induction of cytopathic effects. Thus, after clathrin-mediated endocytosis, Pet undergoes a retrograde trafficking from the Golgi apparatus to the endoplasmic reticulum to be translocated into the cytosol. Where, Pet reaches one of its intracellular target, α-fodrin (αII spectrin). Pet cleaves epithelial fodrin (between M1198 and V1199 residues), causing fodrin redistribution within the cells; fodrin is a structural link between the plasma membrane and the cortical actin cytoskeleton. On the other hand, Afa/Dr DAEC interact with membrane-bound receptors including the recognition of DAF by Afa/Dr adhesins and of CEACAMs. This receptor recognition develops loss of microvilli, which results from a signaling pathway involving protein tyrosine kinase (PKT), phospholipase Cγ, phosphatidylinositol 3-kinase (PLCγ), protein kinase C (PKC), and an increase in [Ca2+]i. These events control the rearrangements of brush border-associated F-actin and villin cytoskeletal proteins. The elongation of the microvilli also involves the activation of Rho GTPase Cdc42. Secreted autotransporter toxin (Sat) plays an important role in the increased paracellular permeability, which is associated with the reorganization of TJ-associated proteins, ZO-1 and occludin, but does not affect the TER. Internalization occurs in non-polarized epithelial cells via a mechanism involving lipid rafts and dynamic microtubules. Internalized Afa/Dr DAEC bacteria survive within a large, late vacuole (for full details, see main text).
